MNXR196551: aphidicolan-16beta-ol synthase

Reaction: diphosphate (MNXM11) + Aphidicolan-16beta-ol (MNXM1364483) = (2E,6E,10E)-geranylgeranyl diphosphate (MNXM728266) + H2O (WATER)
Mass and charge balanced.
Compounds:
- diphosphate (MNXM11; chebi:33019), HO7P2, charge -3, SMILES [H]OP(=O)([O-])OP(=O)([O-])[O-]
- Aphidicolan-16beta-ol (MNXM1364483; seedM:cpd08688), C20H34O, charge 0, SMILES CC1(C)CCC[C@@]2(C)[C@H]1CC[C@H]1C[C@H]3C[C@@]12CC[C@@]3(C)O
- (2E,6E,10E)-geranylgeranyl diphosphate (MNXM728266; chebi:58756), C20H33O7P2, charge -3, SMILES CC(C)=CCC/C(C)=C/CC/C(C)=C/CC/C(C)=C/COP(=O)([O-])OP(=O)([O-])[O-]
- H2O (WATER; mnx:WATER), H2O, charge 0, SMILES [H]O[H]
EC numbers: 4.2.3.42 (aphidicolan-16beta-ol synthase)

The same reaction in each source database:
- ModelSEED rxn20990 (aphidicolan-16beta-ol synthase; 9alpha-copalyl-diphosphate diphosphate-lyase (aphidicolan-16beta-ol-forming); PbACS; RXN-10631.c): H2O + Geranylgeranyl diphosphate = PPi + H+ + Aphidicolan-16beta-ol
